Pathway: Biosynthesis of secondary metabolites (part 13 of 29)
KEGG reference pathway map01110

Further reactions:
trans,trans-Farnesyl diphosphate <=> beta-Caryophyllene. Reaction R08541: trans,trans-Farnesyl diphosphate <=> beta-Caryophyllene + Diphosphate [EC 4.2.3.57]. Catalysed by alpha-humulene/beta-caryophyllene synthase (TPS21, K14184); beta-caryophyllene synthase (QHS1, K15808).
trans,trans-Farnesyl diphosphate <=> beta-Selinene. Reaction R08546: trans,trans-Farnesyl diphosphate <=> beta-Selinene + Diphosphate [EC 4.2.3.66]. Enzyme: beta-selinene cyclase.
trans,trans-Farnesyl diphosphate <=> beta-Farnesene. Reaction R08695: trans,trans-Farnesyl diphosphate <=> beta-Farnesene + Diphosphate [EC 4.2.3.47]. Catalysed by epi-isozizaene 5-monooxygenase / beta-farnesene synthase (CYP170A, K12645); beta-farnesene/exo-alpha-bergamotene synthase (TPS10, K14174); acyclic sesquiterpene synthase (K15793); beta-farnesene synthase (CJFS, K22064).
trans,trans-Farnesyl diphosphate <=> alpha-Farnesene. Reaction R08696: trans,trans-Farnesyl diphosphate <=> alpha-Farnesene + Diphosphate [EC 4.2.3.46]. Catalysed by alpha-farnesene synthase (AFS1, K14173).
trans,trans-Farnesyl diphosphate <=> 8-epi-Cedrol. Reaction R09140: trans,trans-Farnesyl diphosphate + H2O <=> 8-epi-Cedrol + Diphosphate [EC 4.2.3.39]. Catalysed by epi-cedrol synthase (ECS1, K14176).
trans,trans-Farnesyl diphosphate <=> all-trans-Hexaprenyl diphosphate. Reaction R09245: trans,trans-Farnesyl diphosphate + 3 Isopentenyl diphosphate <=> all-trans-Hexaprenyl diphosphate + 3 Diphosphate [EC 2.5.1.83]. Catalysed by hexaprenyl diphosphate synthase (hexPS, COQ1, K05355); hexaprenyl diphosphate synthase small subunit (hexs-a, K21274); hexaprenyl diphosphate synthase large subunit (hexs-b, K21275).
trans,trans-Farnesyl diphosphate <=> all-trans-Heptaprenyl diphosphate. Reaction R09247: trans,trans-Farnesyl diphosphate + 4 Isopentenyl diphosphate <=> all-trans-Heptaprenyl diphosphate + 4 Diphosphate [EC 2.5.1.30]. Catalysed by heptaprenyl diphosphate synthase component 1 (hepS, K00805); heptaprenyl diphosphate synthase component 2 (hepT, K24873).
trans,trans-Farnesyl diphosphate <=> all-trans-Octaprenyl diphosphate. Reaction R09248: trans,trans-Farnesyl diphosphate + 5 Isopentenyl diphosphate <=> all-trans-Octaprenyl diphosphate + 5 Diphosphate [EC 2.5.1.90]. Catalysed by octaprenyl-diphosphate synthase (ispB, K02523).
trans,trans-Farnesyl diphosphate <=> all-trans-Decaprenyl diphosphate. Reaction R09249: trans,trans-Farnesyl diphosphate + 7 Isopentenyl diphosphate <=> all-trans-Decaprenyl diphosphate + 7 Diphosphate [EC 2.5.1.91]. Catalysed by decaprenyl-diphosphate synthase subunit 1 (PDSS1, K12504); decaprenyl-diphosphate synthase subunit 2 (PDSS2, K12505).
trans,trans-Farnesyl diphosphate <=> S-Farnesyl protein. Reaction R09844: trans,trans-Farnesyl diphosphate + Protein-cysteine <=> S-Farnesyl protein + Diphosphate [EC 2.5.1.58]. Catalysed by protein farnesyltransferase subunit beta (FNTB, K05954); protein farnesyltransferase/geranylgeranyltransferase type-1 subunit alpha (FNTA, K05955).
S-Farnesyl protein <=> Protein C-terminal S-farnesyl-L-cysteine. Reaction R09845: S-Farnesyl protein + H2O <=> Protein C-terminal S-farnesyl-L-cysteine + Peptide [EC 3.4.24.84, 3.4.22.-]. Catalysed by STE24 endopeptidase (STE24, K06013); intramembrane prenyl-peptidase (RCE1, FACE2, K08658).
Protein C-terminal S-farnesyl-L-cysteine <=> Protein C-terminal S-farnesyl-L-cysteine methyl ester. Reaction R04496: S-Adenosyl-L-methionine + Protein C-terminal S-farnesyl-L-cysteine <=> S-Adenosyl-L-homocysteine + Protein C-terminal S-farnesyl-L-cysteine methyl ester [EC 2.1.1.100]. Catalysed by protein-S-isoprenylcysteine O-methyltransferase (ICMT, STE14, K00587).
Reaction R09847: Protein C-terminal S-farnesyl-L-cysteine methyl ester <=> Farnesylcysteine.
Farnesylcysteine <=> 2-trans,6-trans-Farnesal. Reaction R09562: Farnesylcysteine + Oxygen + H2O <=> 2-trans,6-trans-Farnesal + L-Cysteine + Hydrogen peroxide [EC 1.8.3.5, 1.8.3.6]. Catalysed by prenylcysteine oxidase / farnesylcysteine lyase (PCYOX1, FCLY, K05906).
Protein C-terminal S-farnesyl-L-cysteine <=> Protein C-terminal S-farnesyl-L-cysteine methyl ester. Reaction R09846: Protein C-terminal S-farnesyl-L-cysteine + Methanol <=> Protein C-terminal S-farnesyl-L-cysteine methyl ester + H2O [EC 3.1.1.-]. Catalysed by prenylcysteine alpha-carboxyl methylesterase (PCME, K15889).
Squalene <=> Tetrahymanol. Reaction R02875: Squalene + H2O <=> Tetrahymanol [EC 4.2.1.123]. Enzyme: tetrahymanol synthase.
Reaction R08535: Squalene <=> Hopane-29-acetate.
Squalene <=> (S)-2,3-Epoxysqualene. Reaction R12355: Squalene + 2 Ferrocytochrome b5 + Oxygen + 2 H+ <=> (S)-2,3-Epoxysqualene + 2 Ferricytochrome b5 + H2O [EC 1.14.19.-]. Catalysed by alternative squalene epoxidase (AltSQE, K23485).
Lanosterol <=> 4,4-Dimethyl-5alpha-cholesta-8,14,24-trien-3beta-ol. Reaction R12323: Lanosterol + 6 Reduced ferredoxin + 6 H+ + 3 Oxygen <=> 4,4-Dimethyl-5alpha-cholesta-8,14,24-trien-3beta-ol + Formate + 6 Oxidized ferredoxin + 4 H2O [EC 1.14.15.36]. Catalysed by sterol 14alpha-demethylase (CYP51, K05917).
Zymosterol <=> 5alpha-Cholest-8-en-3beta-ol. Reaction R07498: Zymosterol + NADPH + H+ <=> 5alpha-Cholest-8-en-3beta-ol + NADP+ [EC 1.3.1.72]. Catalysed by Delta24-sterol reductase (DHCR24, DWF1, K09828).
Acyl-carrier protein + Malonyl-CoA <=> Malonyl-[acyl-carrier protein]. Reaction R01626: Malonyl-CoA + Acyl-carrier protein <=> CoA + Malonyl-[acyl-carrier protein] [EC 2.3.1.39, 2.3.1.85, 2.3.1.86, 2.3.1.-]. Catalysed by [acyl-carrier-protein] S-malonyltransferase (fabD, MCAT, K00645).
Malonyl-[acyl-carrier protein] <=> Malonamoyl-[acyl-carrier protein]. Reaction R11515: ATP + Malonyl-[acyl-carrier protein] + L-Glutamine + H2O <=> AMP + Diphosphate + Malonamoyl-[acyl-carrier protein] + L-Glutamate [EC 6.3.5.-]. Catalysed by amidotransferase (oxyD, K14244).
Links Long-chain acyl-[acyl-carrier protein] + Malonyl-[acyl-carrier protein] and Acyl-carrier protein + Long-chain 3-oxoacyl-[acyl-carrier protein]. Reaction R13258: Long-chain acyl-[acyl-carrier protein] + Malonyl-[acyl-carrier protein] <=> Long-chain 3-oxoacyl-[acyl-carrier protein] + CO2 + Acyl-carrier protein [EC 2.3.1.293]. Catalysed by meromycolic acid 3-oxoacyl-[acyl-carrier protein] synthase I (kasA, K11609).
Links Very-long-chain acyl-[acyl-carrier protein] + Malonyl-[acyl-carrier protein] and Acyl-carrier protein + Very-long-chain 3-oxoacyl-[acyl-carrier protein]. Reaction R13262: Very-long-chain acyl-[acyl-carrier protein] + Malonyl-[acyl-carrier protein] <=> Very-long-chain 3-oxoacyl-[acyl-carrier protein] + CO2 + Acyl-carrier protein [EC 2.3.1.293]. Catalysed by meromycolic acid 3-oxoacyl-[acyl-carrier protein] synthase I (kasA, K11609).
Ultra-long-chain mono-unsaturated acyl-[acyl-carrier protein] + Malonyl-[acyl-carrier protein] <=> Ultra-long-chain mono-unsaturated 3-oxo-fatty acyl-[acyl-carrier protein]. Reaction R13266: Ultra-long-chain mono-unsaturated acyl-[acyl-carrier protein] + Malonyl-[acyl-carrier protein] <=> Ultra-long-chain mono-unsaturated 3-oxo-fatty acyl-[acyl-carrier protein] + CO2 + Acyl-carrier protein [EC 2.3.1.293]. Catalysed by meromycolic acid 3-oxoacyl-[acyl-carrier protein] synthase I (kasA, K11609).
Ultra-long-chain mono-unsaturated 3-oxo-fatty acyl-[acyl-carrier protein] <=> Ultra-long-chain mono-unsaturated (3R)-3-hydroxyacyl-[acyl-carrier protein]. Reaction R13267: Ultra-long-chain mono-unsaturated (3R)-3-hydroxyacyl-[acyl-carrier protein] + NADP+ <=> Ultra-long-chain mono-unsaturated 3-oxo-fatty acyl-[acyl-carrier protein] + NADPH + H+ [EC 1.1.1.-]. Catalysed by meromycolic acid 3-oxoacyl-[acyl-carrier protein] reductase (mabA, K11610).
Ultra-long-chain mono-unsaturated (3R)-3-hydroxyacyl-[acyl-carrier protein] <=> Ultra-long-chain mono-unsaturated trans-2-enoyl-[acyl-carrier protein]. Reaction R13268: Ultra-long-chain mono-unsaturated (3R)-3-hydroxyacyl-[acyl-carrier protein] <=> Ultra-long-chain mono-unsaturated trans-2-enoyl-[acyl-carrier protein] + H2O [EC 4.2.1.-]. Catalysed by meromycolic acid (3R)-3-hydroxyacyl-[acyl-carrier protein] dehydratase HadA (hadA, K27071); meromycolic acid (3R)-3-hydroxyacyl-[acyl-carrier protein] dehydratase HadB (hadB, K27072); meromycolic acid (3R)-3-hydroxyacyl-[acyl-carrier protein] dehydratase HadAB (hadAB, K27689).
Ultra-long-chain mono-unsaturated trans-2-enoyl-[acyl-carrier protein] <=> Ultra-long-chain mono-unsaturated acyl-[acyl-carrier protein]. Reaction R13269: Ultra-long-chain mono-unsaturated acyl-[acyl-carrier protein] + NAD+ <=> Ultra-long-chain mono-unsaturated trans-2-enoyl-[acyl-carrier protein] + NADH + H+ [EC 1.3.1.118]. Catalysed by meromycolic acid enoyl-[acyl-carrier protein] reductase (inhA, K11611).
Ultra-long-chain di-unsaturated acyl-[acyl-carrier protein] + Malonyl-[acyl-carrier protein] <=> Ultra-long-chain di-unsaturated 3-oxo-fatty acyl-[acyl-carrier protein]. Reaction R13270: Ultra-long-chain di-unsaturated acyl-[acyl-carrier protein] + Malonyl-[acyl-carrier protein] <=> Ultra-long-chain di-unsaturated 3-oxo-fatty acyl-[acyl-carrier protein] + CO2 + Acyl-carrier protein [EC 2.3.1.294]. Catalysed by meromycolic acid 3-oxoacyl-[acyl-carrier protein] synthase II (kasB, K27070).
Ultra-long-chain di-unsaturated 3-oxo-fatty acyl-[acyl-carrier protein] <=> Ultra-long-chain di-unsaturated (3R)-3-hydroxyacyl-[acyl-carrier protein]. Reaction R13271: Ultra-long-chain di-unsaturated (3R)-3-hydroxyacyl-[acyl-carrier protein] + NADP+ <=> Ultra-long-chain di-unsaturated 3-oxo-fatty acyl-[acyl-carrier protein] + NADPH + H+ [EC 1.1.1.-]. Catalysed by meromycolic acid 3-oxoacyl-[acyl-carrier protein] reductase (mabA, K11610).
Ultra-long-chain di-unsaturated (3R)-3-hydroxyacyl-[acyl-carrier protein] <=> Ultra-long-chain di-unsaturated trans-2-enoyl-[acyl-carrier protein]. Reaction R13272: Ultra-long-chain di-unsaturated (3R)-3-hydroxyacyl-[acyl-carrier protein] <=> Ultra-long-chain di-unsaturated trans-2-enoyl-[acyl-carrier protein] + H2O [EC 4.2.1.-]. Catalysed by meromycolic acid (3R)-3-hydroxyacyl-[acyl-carrier protein] dehydratase HadB (hadB, K27072); meromycolic acid (3R)-3-hydroxyacyl-[acyl-carrier protein] dehydratase HadC (hadC, K27073); meromycolic acid (3R)-3-hydroxyacyl-[acyl-carrier protein] dehydratase HadD (hadD, K27074).
Ultra-long-chain di-unsaturated trans-2-enoyl-[acyl-carrier protein] <=> Ultra-long-chain di-unsaturated acyl-[acyl-carrier protein]. Reaction R13273: Ultra-long-chain di-unsaturated acyl-[acyl-carrier protein] + NAD+ <=> Ultra-long-chain di-unsaturated trans-2-enoyl-[acyl-carrier protein] + NADH + H+ [EC 1.3.1.118]. Catalysed by meromycolic acid enoyl-[acyl-carrier protein] reductase (inhA, K11611).
Malonyl-CoA <=> 3,5-Dihydroxyphenylacetyl-CoA. Reaction R06625: 4 Malonyl-CoA <=> 3,5-Dihydroxyphenylacetyl-CoA + 3 CoA + 4 CO2 + H2O [EC 2.3.1.246]. Catalysed by 3,5-dihydroxyphenylacetyl-CoA synthase (dpgA, K16424); isomerase DpgB (dpgB, K16425); dehydration protein DpgD (dpgD, K16426).
3,5-Dihydroxyphenylacetyl-CoA <=> 3,5-Dihydroxyphenylglyoxylate. Reaction R06624: 3,5-Dihydroxyphenylacetyl-CoA + Oxygen <=> 3,5-Dihydroxyphenylglyoxylate + CoA [EC 1.13.11.80]. Catalysed by (3,5-dihydroxyphenyl)acetyl-CoA 1,2-dioxygenase (dpgC, K16427).
Propanoyl-CoA + Malonyl-CoA <=> 3,5,7,9,11,13,15,17,19-Nonaoxo-henicosanoyl-[acp]. Reaction R06644: Propanoyl-CoA + 9 Malonyl-CoA + Acyl-carrier protein <=> 3,5,7,9,11,13,15,17,19-Nonaoxo-henicosanoyl-[acp] + 9 CO2 + 9 CoA [EC 2.3.1.-]. Catalysed by minimal PKS ketosynthase (KS/KS alpha) (actI1, oxyA, K05551); minimal PKS chain-length factor (CLF/KS beta) (actI2, oxyB, K05552); minimal PKS acyl carrier protein (actI3, oxyC, K05553).
Reaction R09261: 3,5,7,9,11,13,15,17,19-Nonaoxo-henicosanoyl-[acp] <=> 7,9,12-Decaketide intermediate 4.
7,9,12-Decaketide intermediate 4 <=> 7,9,12-Decaketide intermediate 5. Reaction R09264: 7,9,12-Decaketide intermediate 4 + NADPH + H+ <=> 7,9,12-Decaketide intermediate 5 + NADP+ [EC 1.1.1.-]. Catalysed by ketoreductase (actIII, oxyJ, K12420).
7,9,12-Decaketide intermediate 5 <=> 7,9,12-Decaketide intermediate 6. Reaction R09267: 7,9,12-Decaketide intermediate 5 <=> 7,9,12-Decaketide intermediate 6 + 2 H2O [EC 4.2.1.-]. Catalysed by bifunctional aromatase (cyclase/dehydratase) (snoaE, aknE1, K15884).
Reaction R09326: 7,9,12-Decaketide intermediate 6 <=> 12-Deoxyaklanonic acid. Catalysed by cyclase (oxyN, snoaM, K14250).
Links Malonyl-CoA + p-Coumaroyl-CoA and CoA + 1-(4-Hydroxyphenyl)-1-decene-3,5-dione. Reaction R08796: p-Coumaroyl-CoA + Malonyl-CoA + Hexanoyl-CoA + H2O <=> 1-(4-Hydroxyphenyl)-1-decene-3,5-dione + 3 CoA + 2 CO2.
Reaction R08798: 1-(4-Hydroxyphenyl)-1-decene-3,5-dione <=> 5-Hydroxy-1-(4-hydroxyphenyl)-3-decanone.
Reaction R08802: 5-Hydroxy-1-(4-hydroxyphenyl)-3-decanone <=> 1-(3,4-Dihydroxyphenyl)-5-hydroxy-3-decanone.
Links 1-(3,4-Dihydroxyphenyl)-5-hydroxy-3-decanone and [6]-Gingerol. Reaction R08804: 1-(3,4-Dihydroxyphenyl)-5-hydroxy-3-decanone + S-Adenosyl-L-methionine <=> [6]-Gingerol + S-Adenosyl-L-homocysteine [EC 2.1.1.-].
Reaction R08801: 1-(4-Hydroxyphenyl)-1-decene-3,5-dione <=> 1-(3,4-Dihydroxyphenyl)-1-decene-3,5-dione.
Links 1-(3,4-Dihydroxyphenyl)-1-decene-3,5-dione and 1-Dehydro-[6]-gingerdione. Reaction R08803: 1-(3,4-Dihydroxyphenyl)-1-decene-3,5-dione + S-Adenosyl-L-methionine <=> 1-Dehydro-[6]-gingerdione + S-Adenosyl-L-homocysteine [EC 2.1.1.-].
Reaction R08800: 1-Dehydro-[6]-gingerdione <=> [6]-Gingerol.
Links CoA + p-Coumaroyl-CoA and 4-Hydroxybenzoyl-CoA + Acetyl-CoA. Reaction R08767: p-Coumaroyl-CoA + CoA + NAD+ + H2O <=> 4-Hydroxybenzoyl-CoA + Acetyl-CoA + NADH + H+.
Acetyl-CoA + Oxaloacetate <=> Citrate. Reaction R00352: ATP + Citrate + CoA <=> ADP + Orthophosphate + Acetyl-CoA + Oxaloacetate [EC 2.3.3.8]. Catalysed by ATP citrate (pro-S)-lyase (ACLY, K01648); ATP-citrate lyase alpha-subunit (aclA, K15230); ATP-citrate lyase beta-subunit (aclB, K15231).
Acetyl-CoA <=> Malonyl-CoA. Reaction R00742: ATP + Acetyl-CoA + HCO3- <=> ADP + Orthophosphate + Malonyl-CoA [EC 6.4.1.2]. Catalysed by acetyl-CoA carboxylase / biotin carboxylase 2 (ACACB, K01946); acetyl-CoA carboxylase, biotin carboxylase subunit (accC, K01961); acetyl-CoA carboxylase carboxyl transferase subunit alpha (accA, K01962); acetyl-CoA carboxylase carboxyl transferase subunit beta (accD, K01963); acetyl-CoA/propionyl-CoA carboxylase (K01964); acetyl-CoA carboxylase biotin carboxyl carrier protein (accB, bccP, K02160); acetyl-CoA carboxylase / biotin carboxylase 1 (ACACA, K11262); acetyl-CoA/propionyl-CoA/long-chain acyl-CoA carboxylase, biotin carboxylase, biotin carboxyl carrier protein (bccA, pccA, K11263); acetyl-CoA/propionyl-CoA carboxylase (K15036); biotin carboxyl carrier protein (K15037); acetyl-CoA/propionyl-CoA carboxylase carboxyl transferase subunit (accD6, K18472); acetyl-CoA/propionyl-CoA carboxylase carboxyl transferase subunit (pccB, K19312); acetyl-CoA/propionyl-CoA carboxylase, PccX subunit (pccX, K22568).
Links Malonyl-CoA + Feruloyl-CoA and CoA + 1-Dehydro-[6]-gingerdione. Reaction R08797: Feruloyl-CoA + Malonyl-CoA + Hexanoyl-CoA + H2O <=> 1-Dehydro-[6]-gingerdione + 3 CoA + 2 CO2.
CoA <=> Pantetheine 4'-phosphate. Reaction R10747: CoA + H2O <=> Pantetheine 4'-phosphate + Adenosine 3',5'-bisphosphate [EC 3.6.1.77, 3.6.1.-]. Catalysed by coenzyme A diphosphatase (thnR, K18568).
Pantetheine 4'-phosphate <=> Pantetheine. Reaction R10748: Pantetheine 4'-phosphate + H2O <=> Pantetheine + Orthophosphate [EC 3.1.3.110, 3.1.3.-]. Catalysed by 4'-phosphopantetheine phosphatase (thnH, K18569).
Pantetheine + (3S,5S)-Carbapenam-3-carboxylic acid <=> (2R,3R,5R)-2-(S-Pantetheinyl)-carbapenam-3-carboxylate. Reaction R13537: Pantetheine + (3S,5S)-Carbapenam-3-carboxylic acid + S-Adenosyl-L-methionine <=> (2R,3R,5S)-2-(S-Pantetheinyl)-carbapenam-3-carboxylate + 5'-Deoxyadenosine + L-Methionine [EC 4.4.1.44]. Catalysed by 2-(S-pantetheinyl)-carbapenam-3-carboxylate synthase (thnL, K18563).
(2R,3R,5R)-2-(S-Pantetheinyl)-carbapenam-3-carboxylate <=> (2R,3R,5S,6R)-6-(Methyl)-2-(S-pantetheinyl)-carbapenam-3-carboxylate. Reaction R13357: (2R,3R,5R)-2-(S-Pantetheinyl)-carbapenam-3-carboxylate + 2 S-Adenosyl-L-methionine + Reduced acceptor <=> (2R,3R,5S,6R)-6-(Methyl)-2-(S-pantetheinyl)-carbapenam-3-carboxylate + S-Adenosyl-L-homocysteine + 5'-Deoxyadenosine + L-Methionine + Acceptor [EC 2.1.1.394]. Catalysed by 2-(S-pantetheinyl)-carbapenam-3-carboxylate methyltransferase (thnK, K18537).
(2R,3R,5S,6R)-6-(Methyl)-2-(S-pantetheinyl)-carbapenam-3-carboxylate <=> (2R,3R,5S,6R)-6-(Ethyl)-2-(S-pantetheinyl)-carbapenam-3-carboxylate. Reaction R13358: (2R,3R,5S,6R)-6-(Methyl)-2-(S-pantetheinyl)-carbapenam-3-carboxylate + 2 S-Adenosyl-L-methionine + Reduced acceptor <=> (2R,3R,5S,6R)-6-(Ethyl)-2-(S-pantetheinyl)-carbapenam-3-carboxylate + S-Adenosyl-L-homocysteine + 5'-Deoxyadenosine + L-Methionine + Acceptor [EC 2.1.1.394]. Catalysed by 2-(S-pantetheinyl)-carbapenam-3-carboxylate methyltransferase (thnK, K18537).
Links CoA + (R)-Acetoin and Acetyl-CoA + Acetaldehyde. Reaction R13177: (R)-Acetoin + CoA + NAD+ <=> Acetaldehyde + Acetyl-CoA + NADH + H+ [EC 2.3.1.190]. Enzyme: acetoin dehydrogenase system.
Acetaldehyde <=> Acetate. Reaction R00710: Acetaldehyde + NAD+ + H2O <=> Acetate + NADH + H+ [EC 1.2.1.3, 1.2.1.5]. Catalysed by aldehyde dehydrogenase (NAD+) (ALDH, K00128); aldehyde dehydrogenase family 9 member A1 (ALDH9A1, K00149); aldehyde dehydrogenase family 7 member A1 (ALDH7A1, K14085); alcohol / (R,R)-butanediol / aldehyde dehydrogenase (adh, K28615).
Acetate <=> Acetyl-CoA. Reaction R00235: ATP + Acetate + CoA <=> AMP + Diphosphate + Acetyl-CoA [EC 6.2.1.1]. Catalysed by acetyl-CoA synthetase (ACSS1_2, acs, K01895); acetate/butyrate---CoA ligase (AAE7, ACN1, K01913).
Propanoyl-CoA + Acetyl-CoA <=> 2-Methylacetoacetyl-CoA. Reaction R00927: Propanoyl-CoA + Acetyl-CoA <=> CoA + 2-Methylacetoacetyl-CoA [EC 2.3.1.16, 2.3.1.9]. Catalysed by acetyl-CoA acyltransferase (fadA, fadI, K00632); acetyl-CoA acyltransferase 2 (ACAA2, K07508); acetyl-CoA acyltransferase (HADHB, K07509); acetyl-CoA acyltransferase 1 (ACAA1, POT1, K07513).
Links Acetate + Benzoate and trans-Cinnamate. Reaction R01426: Benzoate + Acetate + NADH + H+ <=> trans-Cinnamate + 2 H2O + NAD+.
trans-Cinnamate <=> trans-2-Hydroxycinnamate. Reaction R02254: trans-Cinnamate + Oxygen + NADPH + H+ <=> trans-2-Hydroxycinnamate + NADP+ + H2O [EC 1.14.13.14]. Enzyme: trans-cinnamate 2-monooxygenase.
trans-2-Hydroxycinnamate <=> trans-beta-D-Glucosyl-2-hydroxycinnamate. Reaction R03710: UDP-glucose + trans-2-Hydroxycinnamate <=> UDP + trans-beta-D-Glucosyl-2-hydroxycinnamate [EC 2.4.1.114]. Enzyme: 2-coumarate O-beta-glucosyltransferase.
Reaction R04686: trans-beta-D-Glucosyl-2-hydroxycinnamate <=> cis-beta-D-Glucosyl-2-hydroxycinnamate [EC 5.2.1.-].
cis-beta-D-Glucosyl-2-hydroxycinnamate <=> cis-2-Hydroxycinnamate. Reaction R04998: cis-beta-D-Glucosyl-2-hydroxycinnamate + H2O <=> cis-2-Hydroxycinnamate + D-Glucose [EC 3.2.1.21]. Catalysed by beta-glucosidase (K01188); beta-glucosidase (bglX, K05349); beta-glucosidase (bglB, K05350).
Links cis-2-Hydroxycinnamate and Coumarin. Reaction R04999: cis-2-Hydroxycinnamate <=> Coumarin + H2O. Non-enzymatic.
trans-Cinnamate <=> Cinnamoyl-CoA. Reaction R02255: ATP + trans-Cinnamate + CoA <=> AMP + Diphosphate + Cinnamoyl-CoA [EC 6.2.1.12]. Catalysed by 4-coumarate--CoA ligase (K01904).
Cinnamoyl-CoA <=> Pinosylvin. Reaction R02505: 3 Malonyl-CoA + Cinnamoyl-CoA <=> 4 CoA + Pinosylvin + 4 CO2 [EC 2.3.1.146]. Catalysed by pinosylvin synthase (STS, K13231).
Cinnamoyl-CoA <=> p-Coumaroyl-CoA. Reaction R08815: Cinnamoyl-CoA + [Reduced NADPH---hemoprotein reductase] + Oxygen <=> p-Coumaroyl-CoA + [Oxidized NADPH---hemoprotein reductase] + H2O [EC 1.14.14.91, 1.14.13.11]. Catalysed by trans-cinnamate 4-monooxygenase (CYP73A, K00487).
p-Coumaroyl-CoA <=> Resveratrol. Reaction R01614: 3 Malonyl-CoA + p-Coumaroyl-CoA <=> 4 CoA + Resveratrol + 4 CO2 [EC 2.3.1.95]. Catalysed by stilbene synthase (ST, K13232).
Resveratrol <=> Pterostilbene. Reaction R09872: 2 S-Adenosyl-L-methionine + Resveratrol <=> 2 S-Adenosyl-L-homocysteine + Pterostilbene [EC 2.1.1.240]. Catalysed by trans-resveratrol di-O-methyltransferase (ROMT, K16040).
Agmatine + p-Coumaroyl-CoA <=> p-Coumaroylagmatine. Reaction R01617: p-Coumaroyl-CoA + Agmatine <=> p-Coumaroylagmatine + CoA [EC 2.3.1.64]. Catalysed by agmatine coumaroyltransferase (ACT, K14329).
Links p-Coumaroyl-CoA + Kaempferol 3-sophorotrioside and CoA + Kaempferol 3-O-[6-(4-coumaroyl)-beta-D-glucosyl-(1->2)-beta-D-glucosyl-(1->2)-beta-D-glucoside]. Reaction R06806: Kaempferol 3-sophorotrioside + p-Coumaroyl-CoA <=> Kaempferol 3-O-[6-(4-coumaroyl)-beta-D-glucosyl-(1->2)-beta-D-glucosyl-(1->2)-beta-D-glucoside] + CoA [EC 2.3.1.173]. Enzyme: flavonol-3-O-triglucoside O-coumaroyltransferase.
p-Coumaroyl-CoA <=> p-Coumaroyl quinic acid. Reaction R07432: p-Coumaroyl-CoA + Quinate <=> CoA + p-Coumaroyl quinic acid [EC 2.3.1.133]. Catalysed by shikimate O-hydroxycinnamoyltransferase (HCT, K13065).
p-Coumaroyl quinic acid <=> Chlorogenate. Reaction R04342: p-Coumaroyl quinic acid + [Reduced NADPH---hemoprotein reductase] + Oxygen <=> Chlorogenate + [Oxidized NADPH---hemoprotein reductase] + H2O [EC 1.14.14.96]. Catalysed by 5-O-(4-coumaroyl)-D-quinate 3'-monooxygenase (CYP98A, C3'H, K09754).
Reaction R07436: p-Coumaroyl-CoA <=> Caffeoyl-CoA [EC 1.14.13.-].
Caffeoyl-CoA <=> Chlorogenate. Reaction R01945: Caffeoyl-CoA + Quinate <=> CoA + Chlorogenate [EC 2.3.1.133, 2.3.1.99]. Catalysed by shikimate O-hydroxycinnamoyltransferase (HCT, K13065).
Caffeoyl-CoA <=> Eriodictyol chalcone. Reaction R07988: Caffeoyl-CoA + 3 Malonyl-CoA <=> Eriodictyol chalcone + 4 CoA + 3 CO2 [EC 2.3.1.74]. Catalysed by chalcone synthase (CHS, K00660).
Eriodictyol chalcone <=> 2',3,4,4',6'-Peptahydroxychalcone 4'-O-glucoside. Reaction R08007: Eriodictyol chalcone + UDP-glucose <=> 2',3,4,4',6'-Peptahydroxychalcone 4'-O-glucoside + UDP [EC 2.4.1.286]. Catalysed by chalcone 4'-O-glucosyltransferase (K21372).
2',3,4,4',6'-Peptahydroxychalcone 4'-O-glucoside <=> Bracteatin 6-O-glucoside. Reaction R08009: 2',3,4,4',6'-Peptahydroxychalcone 4'-O-glucoside + Oxygen <=> Bracteatin 6-O-glucoside + H2O [EC 1.21.3.6]. Catalysed by aureusidin synthase (AS1, K13079).
2',3,4,4',6'-Peptahydroxychalcone 4'-O-glucoside <=> Aureusidin 6-O-glucoside. Reaction R08010: 2 2',3,4,4',6'-Peptahydroxychalcone 4'-O-glucoside + Oxygen <=> 2 Aureusidin 6-O-glucoside + 2 H2O [EC 1.21.3.6]. Catalysed by aureusidin synthase (AS1, K13079).
p-Coumaroyl-CoA <=> p-Coumaroyl-diketide-CoA. Reaction R08805: p-Coumaroyl-CoA + Malonyl-CoA <=> p-Coumaroyl-diketide-CoA + CoA + CO2 [EC 2.3.1.218]. Catalysed by phenylpropanoylacetyl-CoA synthase (DCS, K13233).
p-Coumaroyl-diketide-CoA <=> Bisdemethoxycurcumin. Reaction R08807: p-Coumaroyl-diketide-CoA + p-Coumaroyl-CoA + H2O <=> Bisdemethoxycurcumin + 2 CoA + CO2 [EC 2.3.1.219]. Catalysed by curcumin/demethoxycurcumin synthase (CURS3, K17211).
Reaction R08811: Bisdemethoxycurcumin <=> Demethoxycurcumin.
Reaction R08812: Demethoxycurcumin <=> Curcumin.
Curcumin <=> Curcumin monoglucoside. Reaction R08813: Curcumin + UDP-glucose <=> Curcumin monoglucoside + UDP [EC 2.4.1.-]. Catalysed by UDP-glucose glucosyltransferase (CAUGT2, K13235).
Curcumin monoglucoside <=> Curcumin diglucoside. Reaction R08814: Curcumin monoglucoside + UDP-glucose <=> Curcumin diglucoside + UDP [EC 2.4.1.-]. Catalysed by UDP-glucose glucosyltransferase (CAUGT2, K13235).
p-Coumaroyl-diketide-CoA <=> Demethoxycurcumin. Reaction R08808: p-Coumaroyl-diketide-CoA + Feruloyl-CoA + H2O <=> Demethoxycurcumin + 2 CoA + CO2 [EC 2.3.1.217]. Catalysed by curcumin synthase (CURS1_2, K13234); curcumin/demethoxycurcumin synthase (CURS3, K17211).
